Relations of Homo sapiens TVP23A in Comparative Toxicogenomics Database, through Pathway Commons
This database curates links between chemicals and genes. Its gene-to-gene pairs are inferred by rule, often only because both genes are linked to the same chemical, so the cited papers may not show a direct effect.

TVP23A has its expression controlled by NOG [PMID 27188386].
TVP23A is affected by acrylamide [PMID 32763439]; bisphenol A [PMID 25181051, 31601247, 31715268]; dorsomorphin [PMID 27188386]; methylmercury chloride [PMID 28001369]; panobinostat [PMID 27188386]; phenylmercury acetate [PMID 26272509, 27188386]; sulforaphane [PMID 31838189]; trichostatin A [PMID 24935251, 26272509, 27188386]; urethane [PMID 28818685]; valproic acid [PMID 24383497, 24935251, 26272509, 27188386, 28001369, 29154799].